Lanthanum
Homo sapiens, Comparative Toxicogenomics Database, MeSH D007811

Lanthanum results in decreased susceptibility to protein:
- INS (PMID 22031853)

Lanthanum results in increased expression of mRNA alternative form:
- XBP1 (PMID 18773883)

Interactions in context:
- Lanthanum inhibits the reaction [CACNA1G protein results in increased transport of Barium] (PMID 12163980)
- Lanthanum inhibits the reaction [Calcium binds to and results in increased activity of CASR protein] (PMID 17041782)
- Lanthanum inhibits the reaction [CASR protein results in increased uptake of Calcium] (PMID 21562303)
- Lanthanum inhibits the reaction [Spermine binds to and results in increased activity of CASR protein] (PMID 17041782)
- [delta-hexachlorocyclohexane co-treated with Lanthanum] promotes the reaction [gamma-Aminobutyric Acid results in increased activity of [GABRA1 protein binds to GABRB3 protein binds to GABRG2 protein]] (PMID 9316872)
- Lanthanum promotes the reaction [gamma-Aminobutyric Acid results in increased activity of [GABRA1 protein binds to GABRB3 protein binds to GABRG2 protein]] (PMID 9316872)
- Lanthanum binds to and results in increased expression of HSPA5 protein (PMID 18773883)
- Lanthanum inhibits the reaction [TRPM6 protein affects the reaction [1-oleoyl-2-acetylglycerol results in increased transport of Calcium]] (PMID 11988098)
- Lanthanum inhibits the reaction [TRPV6 protein results in increased uptake of Calcium] (PMID 21146870)
- TRPV6 protein results in increased uptake of Lanthanum (PMID 21146870)

Effects on cell and tissue processes:
- Lanthanum results in decreased metal ion transport, in HEK293 Cells (PMID 28721440)
- [Lanthanum results in decreased metal ion transport] which results in decreased uptake of Barium, in HEK293 Cells (PMID 28721440)
- [Lanthanum results in decreased metal ion transport] which results in decreased uptake of Cadmium, in HEK293 Cells (PMID 28721440)
- [Lanthanum results in decreased metal ion transport] which results in decreased uptake of Calcium, in HEK293 Cells (PMID 28721440)
- [Lanthanum results in decreased metal ion transport] which results in decreased uptake of Cobalt, in HEK293 Cells (PMID 28721440)
- [Lanthanum results in decreased metal ion transport] which results in decreased uptake of Lead, in HEK293 Cells (PMID 28721440)
- [Lanthanum results in decreased metal ion transport] which results in decreased uptake of Strontium, in HEK293 Cells (PMID 28721440)
